Vesicles
Organism: Homo sapiens
Source: HPA subcellular, additional location

Members (376):
- AADAT, ABHD3, ABTB2, ACHE, ADAMTS2, ADAMTS9, ADGRA2, AGK, AGR3, ALOX12B, ANAPC15, ANKRD39, ANXA10, APEX2, APP, AQP10, AQP11, ARMCX4, ARR3, ARRDC4, ARSI, ASTN1, ATG5, ATM, ATP8A1, B3GNTL1, B4GALNT3, B4GALNT4, BARX1, BCL2L14, BEND7, BHLHE41, BICDL1, BLNK, BMAL1, BTAF1, BTBD18, BTNL9, C11orf16, C11orf24, C20orf141, C4orf36, C5AR1, CA4, CALCOCO2, CAPZB, CASP10, CAV3, CAVIN1, CC2D1B
- CCDC134, CCDC22, CCDC83, CCDC92, CCL15, CCL2, CCN2, CCNL2, CD47, CD84, CDH24, CDK5R1, CEBPA, CEBPZ, CECR2, CELSR2, CFDP1, CGRRF1, CHCT1, CHEK1, CHI3L1, CIC, CLDN9, CLOCK, CMTR1, CNTD1, COG4, COL1A1, COL4A5, COL6A3, COL7A1, COLGALT2, CPEB4, CPNE6, CPSF2, CPSF4, CREG1, CREM, CSRNP1, CTDP1, CYP3A4, CYP3A43, CYP3A5, CYP3A7, DBF4B, DBX2, DCAF15, DCLK3, DCT, DEPP1
- DGKH, DIP2C, DLG2, DLGAP1, DMPK, DNAAF3, DNAI7, DNAJA3, DNM1L, DOP1A, DPYSL4, EAF1, EBF1, EBF3, ECT2L, EEPD1, EGLN1, EGR3, EML6, ENTPD8, EPGN, ERCC3, ERI1, ERICH2, ESPL1, ESR2, EVI5, EXOSC4, FAAP24, FAM184A, FAM83E, FANCL, FBXL6, FBXO45, FBXW12, FES, FGG, FLOT2, FNBP1, FOSB, FOXI1, FOXJ3, FOXN2, FTO, GAK, GAL, GALNT8, GAS8, GCG, GCNT3
- GFRA2, GLB1L2, GLIPR1L2, GLRX2, GNG2, GPR108, GPRIN1, GRAMD1B, GRHL1, GRIK1, GRIN2A, GSPT1, GXYLT1, HAND2, HAPSTR1, HBEGF, HDHD3, HEXIM1, HIP1R, HNF1B, HPS6, HPSE, IGF2R, IL33, IMPA1, IQCA1, ITCH, ITIH5, JMJD4, JUP, KANSL3, KCNA6, KHDC1, KHDC1L, KIAA1549L, KISS1R, KLF15, KLHL2, KNDC1, KSR1, LECT2, LIG4, LLGL2, LPAR6, LRP11, LRR1, LRRC36, LRRC43, LSMEM1, LURAP1
- MARCO, MEF2D, MKLN1, MLIP, MMP16, MRAP, MRAS, MTA3, MYBBP1A, MYEOV, MYH15, NACC1, NANOGP8, NCS1, NDRG3, NEIL2, NET1, NEU3, NLRP5, NMRK2, NOSTRIN, NPTX1, NR0B2, NR1H2, NSMCE1, NTAQ1, NUDT19, OIP5, OLR1, OSBPL9, OTUD6A, OTX2, PACS1, PCBP3, PCDHAC1, PCDHB5, PCED1B, PCP2, PDCD11, PDE6B, PGAP4, PIP5K1B, PITPNA, PITPNM1, PLA2G4A, PLEKHA6, PLEKHM3, PLEKHS1, PODXL2, POGLUT3
- POLE2, POU2AF2, PPP1CC, PRAF2, PRDM14, PRICKLE2, PRNP, PRTN3, PSME3IP1, PTPRZ1, QRICH2, QSOX1, RABL2A, RABL2B, RALY, RASGEF1B, RBP5, RCN3, RELN, RFX1, RFX5, RGS5, RGS9, RNF157, RNF182, ROBO3, RPL12, RPL7A, RUNX1, SALL4, SAMD9, SARS2, SASS6, SCG2, SCN3B, SEC22A, SETDB1, SFXN4, SHOX, SIAH2, SIGLEC7, SIK1, SIKE1, SIRT6, SLC30A1, SLC35B1, SLC4A11, SLC4A9, SLC51B, SLC6A11
- SLC6A15, SLC7A5, SLCO5A1, SLFN5, SMARCA1, SMARCD1, SMG9, SNAP25, SNX11, SOBP, SOCS1, SP2, SPA17, SPANXA1, SPANXB1, SPANXC, SPANXD, SPATA33, SPINT2, SPTBN2, SRC, STMN4, SYK, SYNGR3, TAX1BP3, TBK1, TCEA3, TCEANC2, TEP1, THOC3, TM2D1, TM7SF2, TMCC3, TMED8, TMEM241, TMEM267, TMEM39A, TMEM45A, TMEM61, TMT1B, TNK2, TNNC2, TNNI3, TOB1, TOX4, TRAF3IP2, TRAK2, TRAPPC11, TREH, TRIM65
- TSPAN12, TTC9B, TUSC2, UNC13D, UNC80, UPRT, USF2, USP18, USP47, UTP3, VBP1, VMA22, XAB2, ZDHHC17, ZFP37, ZNF33A, ZNF33B, ZNF365, ZNF442, ZNF574, ZNF586, ZNF605, ZNF613, ZNF638, ZNF768, ZNF891